Reaction catalysed:
- cytidine(34) in elongator tRNA(Met) + acetate + ATP = N(4)-acetylcytidine(34) in elongator tRNA(Met) + AMP + diphosphate
Rhea reactions: cytidine(34) in elongator tRNA(Met) + acetate + ATP = N(4)-acetylcytidine(34) in elongator tRNA(Met) + AMP + diphosphate (RHEA:58144)

Swiss-Prot proteins (153 in 153 organisms):
- Acetivibrio thermocellus (strain ATCC 27405 / DSM 1237 / JCM 9322 / NBRC 103400 / NCIMB 10682 / NRRL B-4536 / VPI 7372) (Clostridium thermocellum): tmcAL (A3DF04)
- Agathobacter rectalis (strain ATCC 33656 / DSM 3377 / JCM 17463 / KCTC 5835 / VPI 0990) (Eubacterium rectale): tmcAL (C4Z916)
- Alkaliphilus metalliredigens (strain QYMF): tmcAL (A6TRU7)
- Alkaliphilus oremlandii (strain OhILAs) (Clostridium oremlandii (strain OhILAs)): tmcAL (A8MHA3)
- Anoxybacillus flavithermus (strain DSM 21510 / WK1): tmcAL (B7GGJ8)
- Bacillus anthracis: tmcAL (Q81W47)
- Bacillus anthracis (strain A0248): tmcAL (C3P6T3)
- Bacillus anthracis (strain CDC 684 / NRRL 3495): tmcAL (C3LHZ0)
- Bacillus cereus (strain 03BB102): tmcAL (C1EPT9)
- Bacillus cereus (strain AH187): tmcAL (B7HMA5)
- Bacillus cereus (strain AH820): tmcAL (B7JK13)
- Bacillus cereus (strain ATCC 10987 / NRS 248): tmcAL (Q732E3)
- Bacillus cereus (strain ATCC 14579 / DSM 31 / CCUG 7414 / JCM 2152 / NBRC 15305 / NCIMB 9373 / NCTC 2599 / NRRL B-3711): tmcAL (P0C0A4)
- Bacillus cereus (strain Q1): tmcAL (B9IW02)
- Bacillus cereus (strain ZK / E33L): tmcAL (Q636A1)
- Bacillus cytotoxicus (strain DSM 22905 / CIP 110041 / 391-98 / NVH 391-98): tmcAL (A7GRV4)
- Bacillus licheniformis (strain ATCC 14580 / DSM 13 / JCM 2505 / CCUG 7422 / NBRC 12200 / NCIMB 9375 / NCTC 10341 / NRRL NRS-1264 / Gibson 46): tmcAL (Q65JZ6)
- Bacillus mycoides (strain KBAB4) (Bacillus weihenstephanensis): tmcAL (A9VU87)
- Bacillus subtilis (strain 168): tmcAL (O34513)
- Bacillus thuringiensis (strain Al Hakam): tmcAL (A0RHU5)
- Bacillus thuringiensis subsp. konkukian (strain 97-27): tmcAL (Q6HEN9)
- Bacillus velezensis (strain DSM 23117 / BGSC 10A6 / LMG 26770 / FZB42) (Bacillus amyloliquefaciens subsp. plantarum): tmcAL (A7Z4C9)
- Caldanaerobacter subterraneus subsp. tengcongensis (strain DSM 15242 / JCM 11007 / NBRC 100824 / MB4) (Thermoanaerobacter tengcongensis): tmcAL (Q8R9V2)
- Caldicellulosiruptor bescii (strain ATCC BAA-1888 / DSM 6725 / KCTC 15123 / Z-1320) (Anaerocellum thermophilum): tmcAL (B9MRM7)
- Caldicellulosiruptor saccharolyticus (strain ATCC 43494 / DSM 8903 / Tp8T 6331): tmcAL (A4XKE6)
- Clostridioides difficile (strain 630) (Peptoclostridium difficile): tmcAL (Q18B37)
- Clostridium acetobutylicum (strain ATCC 824 / DSM 792 / JCM 1419 / IAM 19013 / LMG 5710 / NBRC 13948 / NRRL B-527 / VKM B-1787 / 2291 / W): tmcAL (Q97IA9)
- Clostridium botulinum (strain 657 / Type Ba4): tmcAL (C3L0J1)
- Clostridium botulinum (strain ATCC 19397 / Type A): tmcAL (A7FW56)
- Clostridium botulinum (strain Hall / ATCC 3502 / NCTC 13319 / Type A): tmcAL (A5I4R8)
- Clostridium botulinum (strain Kyoto / Type A2): tmcAL (C1FSR0)
- Clostridium botulinum (strain Langeland / NCTC 10281 / Type F): tmcAL (A7GG76)
- Clostridium botulinum (strain Loch Maree / Type A3): tmcAL (B1KX40)
- Clostridium botulinum (strain Okra / Type B1): tmcAL (B1IIK1)
- Clostridium kluyveri (strain ATCC 8527 / DSM 555 / NBRC 12016 / NCIMB 10680 / K1): tmcAL (A5N800)
- Clostridium kluyveri (strain NBRC 12016): tmcAL (B9E1G1)
- Clostridium novyi (strain NT): tmcAL (A0Q0Z7)
- Clostridium perfringens (strain 13 / Type A): tmcAL (Q8XJN0)
- Clostridium perfringens (strain ATCC 13124 / DSM 756 / JCM 1290 / NCIMB 6125 / NCTC 8237 / Type A): tmcAL (Q0TPM8)
- Clostridium perfringens (strain SM101 / Type A): tmcAL (Q0SS95)
- Clostridium tetani (strain Massachusetts / E88): tmcAL (Q895N4)
- Enterococcus faecalis (strain ATCC 700802 / V583): tmcAL (Q830C2)
- Exiguobacterium artemiae (strain DSM 17290 / CCUG 55495 / CIP 109462 / JCM 13490 / 255-15) (Exiguobacterium sibiricum): tmcAL (B1YIU9)
- Exiguobacterium sp. (strain ATCC BAA-1283 / AT1b): tmcAL (C4L5T3)
- Fervidobacterium nodosum (strain ATCC 35602 / DSM 5306 / Rt17-B1): tmcAL (A7HNV7)
- Fusobacterium nucleatum subsp. nucleatum (strain ATCC 25586 / DSM 15643 / BCRC 10681 / CIP 101130 / JCM 8532 / KCTC 2640 / LMG 13131 / VPI 4355): tmcAL (Q8RFG6)
- Geobacillus kaustophilus (strain HTA426): tmcAL (Q5L0Z2)
- Geobacillus sp. (strain WCH70): tmcAL (C5D8K7)
- Geobacillus thermodenitrificans (strain NG80-2): tmcAL (A4ILZ2)
- Halalkalibacterium halodurans (strain ATCC BAA-125 / DSM 18197 / FERM 7344 / JCM 9153 / C-125) (Bacillus halodurans): tmcAL (Q9K9R0)
- Halothermothrix orenii (strain H 168 / OCM 544 / DSM 9562): tmcAL (B8CWV6)
- Kosmotoga olearia (strain ATCC BAA-1733 / DSM 21960 / TBF 19.5.1): tmcAL (C5CEQ4)
- Lachnospira eligens (strain ATCC 27750 / DSM 3376 / VPI C15-48 / C15-B4) (Eubacterium eligens): tmcAL (C4Z0F4)
- Lacticaseibacillus casei (strain BL23) (Lactobacillus casei): tmcAL (B3WF30)
- Lacticaseibacillus paracasei (strain ATCC 334 / BCRC 17002 / CCUG 31169 / CIP 107868 / KCTC 3260 / NRRL B-441) (Lactobacillus paracasei): tmcAL (Q038B5)
- Lactiplantibacillus plantarum (strain ATCC BAA-793 / NCIMB 8826 / WCFS1) (Lactobacillus plantarum): tmcAL (Q88WT1)
- Lactobacillus acidophilus (strain ATCC 700396 / NCK56 / N2 / NCFM): tmcAL (Q5FIX8)
- Lactobacillus delbrueckii subsp. bulgaricus (strain ATCC 11842 / DSM 20081 / BCRC 10696 / JCM 1002 / NBRC 13953 / NCIMB 11778 / NCTC 12712 / WDCM 00102 / Lb 14): tmcAL (Q1G9B9)
- Lactobacillus delbrueckii subsp. bulgaricus (strain ATCC BAA-365 / Lb-18): tmcAL (Q049G8)
- Lactobacillus gasseri (strain ATCC 33323 / DSM 20243 / BCRC 14619 / CIP 102991 / JCM 1131 / KCTC 3163 / NCIMB 11718 / NCTC 13722 / AM63): tmcAL (Q041W0)
- Lactobacillus helveticus (strain DPC 4571): tmcAL (A8YWC6)
- Lactobacillus johnsonii (strain CNCM I-12250 / La1 / NCC 533): tmcAL (Q74ID3)
- Lactococcus lactis subsp. cremoris (strain MG1363): tmcAL (A2RHW0)
- Lactococcus lactis subsp. cremoris (strain SK11): tmcAL (Q032L8)
- Lactococcus lactis subsp. lactis (strain IL1403) (Streptococcus lactis): tmcAL (Q9CIX6)
- Latilactobacillus sakei subsp. sakei (strain 23K) (Lactobacillus sakei subsp. sakei): tmcAL (Q38VU3)
- Leuconostoc citreum (strain KM20): tmcAL (B1MXI0)
- Leuconostoc mesenteroides subsp. mesenteroides (strain ATCC 8293 / DSM 20343 / BCRC 11652 / CCM 1803 / JCM 6124 / NCDO 523 / NBRC 100496 / NCIMB 8023 / NCTC 12954 / NRRL B-1118 / 37Y): tmcAL (Q03VF1)
- Levilactobacillus brevis (strain ATCC 367 / BCRC 12310 / CIP 105137 / JCM 1170 / LMG 11437 / NCIMB 947 / NCTC 947) (Lactobacillus brevis): tmcAL (Q03RL4)
- Ligilactobacillus salivarius (strain UCC118) (Lactobacillus salivarius): tmcAL (Q1WUM1)
- Limosilactobacillus fermentum (strain NBRC 3956 / LMG 18251) (Lactobacillus fermentum): tmcAL (B2GDA5)
- Limosilactobacillus reuteri (strain DSM 20016) (Lactobacillus reuteri): tmcAL (A5VKW4)
- Listeria innocua serovar 6a (strain ATCC BAA-680 / CLIP 11262): tmcAL (Q929W8)
- Listeria monocytogenes serotype 4a (strain HCC23): tmcAL (B8DH80)
- Listeria monocytogenes serotype 4b (strain CLIP80459): tmcAL (C1KX02)
- Listeria monocytogenes serotype 4b (strain F2365): tmcAL (Q71XW5)
- Listeria monocytogenes serovar 1/2a (strain ATCC BAA-679 / EGD-e): tmcAL (Q8Y5L0)
- Listeria welshimeri serovar 6b (strain ATCC 35897 / DSM 20650 / CCUG 15529 / CIP 8149 / NCTC 11857 / SLCC 5334 / V8): tmcAL (A0AKE9)
- Lysinibacillus sphaericus (strain C3-41): tmcAL (B1HPX1)
- Mesomycoplasma hyopneumoniae (strain 232) (Mycoplasma hyopneumoniae): tmcAL (Q601T9)
- Mesomycoplasma hyopneumoniae (strain 7448) (Mycoplasma hyopneumoniae): tmcAL (Q4A898)
- Mesomycoplasma hyopneumoniae (strain J / ATCC 25934 / NCTC 10110) (Mycoplasma hyopneumoniae): tmcAL (Q4AA71)
- Mycoplasma mobile (strain ATCC 43663 / 163K / NCTC 11711) (Mesomycoplasma mobile): tmcAL (Q6KHT7)
- Mycoplasmopsis pulmonis (strain UAB CTIP) (Mycoplasma pulmonis): tmcAL (Q98QQ2)
- Mycoplasmopsis synoviae (strain 53) (Mycoplasma synoviae): tmcAL (Q4A6N9)
- Natranaerobius thermophilus (strain ATCC BAA-1301 / DSM 18059 / JW/NM-WN-LF): tmcAL (B2A2M1)
- Oceanobacillus iheyensis (strain DSM 14371 / CIP 107618 / JCM 11309 / KCTC 3954 / HTE831): tmcAL (Q8ER61)
- Oenococcus oeni (strain ATCC BAA-331 / PSU-1): tmcAL (Q04FE3)
- Pediococcus pentosaceus (strain ATCC 25745 / CCUG 21536 / LMG 10740 / 183-1w): tmcAL (Q03GA1)
- Shouchella clausii (strain KSM-K16) (Alkalihalobacillus clausii): tmcAL (Q5WFF2)
- Staphylococcus aureus (strain COL): tmcAL (Q5HGV8)
- Staphylococcus aureus (strain JH1): tmcAL (A6U0U3)
- Staphylococcus aureus (strain JH9): tmcAL (A5IS12)
- Staphylococcus aureus (strain MRSA252): tmcAL (Q6GHW0)
- Staphylococcus aureus (strain MSSA476): tmcAL (Q6GA89)
- Staphylococcus aureus (strain MW2): tmcAL (Q7A154)
- Staphylococcus aureus (strain Mu3 / ATCC 700698): tmcAL (A7X141)
- Staphylococcus aureus (strain Mu50 / ATCC 700699): tmcAL (Q99UX8)
- Staphylococcus aureus (strain N315): tmcAL (Q7A658)
- Staphylococcus aureus (strain NCTC 8325 / PS 47): tmcAL (Q2FZF4)
- Staphylococcus aureus (strain USA300 / TCH1516): tmcAL (A8Z1Q9)
- Staphylococcus aureus (strain USA300): tmcAL (Q2FHV5)
- Staphylococcus aureus (strain bovine RF122 / ET3-1): tmcAL (Q2YX99)
- Staphylococcus carnosus (strain TM300): tmcAL (B9DPU4)
- Staphylococcus epidermidis (strain ATCC 12228 / FDA PCI 1200): tmcAL (Q8CSZ4)
- Staphylococcus epidermidis (strain ATCC 35984 / DSM 28319 / BCRC 17069 / CCUG 31568 / BM 3577 / RP62A): tmcAL (Q5HQ41)
- Staphylococcus haemolyticus (strain JCSC1435): tmcAL (Q4L5D9)
- Staphylococcus saprophyticus subsp. saprophyticus (strain ATCC 15305 / DSM 20229 / NCIMB 8711 / NCTC 7292 / S-41): tmcAL (Q49WQ0)
- Streptococcus agalactiae serotype III (strain NEM316): tmcAL (Q8E3Q6)
- Streptococcus agalactiae serotype Ia (strain ATCC 27591 / A909 / CDC SS700): tmcAL (Q3JZN3)
- Streptococcus agalactiae serotype V (strain ATCC BAA-611 / 2603 V/R): tmcAL (Q8DY37)
- Streptococcus equi subsp. equi (strain 4047): tmcAL (C0M8A9)
- Streptococcus equi subsp. zooepidemicus (strain H70): tmcAL (C0MG35)
- Streptococcus equi subsp. zooepidemicus (strain MGCS10565): tmcAL (B4U4U5)
- Streptococcus gordonii (strain Challis / ATCC 35105 / BCRC 15272 / CH1 / DL1 / V288): tmcAL (A8AVF8)
- Streptococcus mutans serotype c (strain ATCC 700610 / UA159): tmcAL (Q8DSJ2)
- Streptococcus pneumoniae (strain 70585): tmcAL (C1C8X8)
- Streptococcus pneumoniae (strain ATCC 700669 / Spain 23F-1): tmcAL (B8ZMR7)
- Streptococcus pneumoniae (strain ATCC BAA-255 / R6): tmcAL (Q8DNR1)
- Streptococcus pneumoniae (strain CGSP14): tmcAL (B2IS93)
- Streptococcus pneumoniae (strain Hungary19A-6): tmcAL (B1I7K5)
- Streptococcus pneumoniae (strain JJA): tmcAL (C1CFW4)
- Streptococcus pneumoniae (strain P1031): tmcAL (C1CM77)
- Streptococcus pneumoniae (strain Taiwan19F-14): tmcAL (C1CT01)
- Streptococcus pneumoniae serotype 19F (strain G54): tmcAL (B5E7G3)
- Streptococcus pneumoniae serotype 2 (strain D39 / NCTC 7466): tmcAL (Q04J33)
- Streptococcus pneumoniae serotype 4 (strain ATCC BAA-334 / TIGR4): tmcAL (Q97P99)
- Streptococcus pyogenes serotype M1: tmcAL (Q9A1E8)
- Streptococcus pyogenes serotype M12 (strain MGAS2096): tmcAL (Q1JDH1)
- Streptococcus pyogenes serotype M12 (strain MGAS9429): tmcAL (Q1JNE5)
- Streptococcus pyogenes serotype M18 (strain MGAS8232): tmcAL (Q7CNK9)
- Streptococcus pyogenes serotype M2 (strain MGAS10270): tmcAL (Q1JIJ4)
- Streptococcus pyogenes serotype M28 (strain MGAS6180): tmcAL (Q48V83)
- Streptococcus pyogenes serotype M3 (strain ATCC BAA-595 / MGAS315): tmcAL (P0DH16)
- Streptococcus pyogenes serotype M3 (strain SSI-1): tmcAL (P0DH17)
- Streptococcus pyogenes serotype M4 (strain MGAS10750): tmcAL (Q1J8E9)
- Streptococcus pyogenes serotype M49 (strain NZ131): tmcAL (B5XJU1)
- Streptococcus pyogenes serotype M5 (strain Manfredo): tmcAL (A2RGC9)
- Streptococcus pyogenes serotype M6 (strain ATCC BAA-946 / MGAS10394): tmcAL (Q5XDT3)
- Streptococcus sanguinis (strain SK36): tmcAL (A3CLH1)
- Streptococcus suis (strain 98HAH33): tmcAL (A4VZI7)
- Streptococcus thermophilus (strain ATCC BAA-250 / LMG 18311): tmcAL (Q5M323)
- Streptococcus thermophilus (strain ATCC BAA-491 / LMD-9): tmcAL (Q03J93)
- Streptococcus thermophilus (strain CNRZ 1066): tmcAL (Q5LYG0)
- Streptococcus uberis (strain ATCC BAA-854 / 0140J): tmcAL (B9DTN0)
- Syntrophomonas wolfei subsp. wolfei (strain DSM 2245B / Goettingen): tmcAL (Q0AYW7)
- Syntrophotalea carbinolica (strain DSM 2380 / NBRC 103641 / GraBd1) (Pelobacter carbinolicus): tmcAL (Q3A287)
- Thermoanaerobacter pseudethanolicus (strain ATCC 33223 / 39E) (Clostridium thermohydrosulfuricum): tmcAL (B0K9Y8)
- Thermoanaerobacter sp. (strain X514): tmcAL (B0K1X1)
- Thermosipho africanus (strain TCF52B): tmcAL (B7IEZ2)
- Thermosipho melanesiensis (strain DSM 12029 / CIP 104789 / BI429): tmcAL (A6LP38)
- Thermotoga maritima (strain ATCC 43589 / DSM 3109 / JCM 10099 / NBRC 100826 / MSB8): tmcAL (Q9X1K1)
- Thermotoga petrophila (strain ATCC BAA-488 / DSM 13995 / JCM 10881 / RKU-1): tmcAL (A5IM70)

This is EC 6.3.1.22, tRNAmet cytidine acetate ligase.
Class: Ligases (EC 6.-.-.-) > Forming carbon-nitrogen bonds (EC 6.3.-.-) > Acid--ammonia (or amine) ligases (amide synthases) (EC 6.3.1.-)
Comments:
- The enzyme, charactrized from the bacterium Bacillus subtilis, catalyzes a similar tRNA modification to that performed by EC 2.3.1.193.
- However, unlike that enzyme, which uses acetyl-CoA as the acetyl donor, this enzyme activates an acetate ion to form acetyladenylate and then catalyzes the acetylation through a mechanism similar to tRNA aminoacylation.
